The biosynthetic pathway for l-tryptophan in EcoCyc
Pathway Tools version 13.0: integrated software for pathway/genome informatics and systems biology. Peter D. Karp, et al. Brief Bioinform. 2010 Jan;11(1):40-79. PMC2810111, F5
